pdcd10a (ZFIN:ZDB-GENE-040426-1432)
GO-CAM causal activity model. Organism: Danio rerio.

Annotated activities:
- pdcd10a acts causally upstream of or within heart development [PMID 20592472]
- pdcd10a acts causally upstream of or within heart morphogenesis [PMID 22182521]
- pdcd10a acts causally upstream of or within blood vessel morphogenesis [PMID 22182521]
- pdcd10a acts causally upstream of or within blood vessel development [PMID 19370760]
- pdcd10a acts causally upstream of or within chordate embryonic development [PMID 20592472]
- pdcd10a acts causally upstream of or within vasculature development [PMID 20592472]